MNXR199519: reaction in the MetaNetX namespace

Reaction: proatranorin II + a reduced flavin + O2 = proatranorin III + an oxidized flavin + 2 H2O
Not balanced or not checked.
EC numbers: 1.14.14

The same reaction in each source database:
- MetaCyc RXN-22768: proatranorin II + dioxygen + a reduced [NADPH-hemoprotein reductase] => proatranorin III + 2 H2O + an oxidized [NADPH-hemoprotein reductase]
